Identification of Novel Molecular Targets for Endometrial Cancer Using a Drill-Down LC-MS/MS Approach with iTRAQ
Identification of Novel Molecular Targets for Endometrial Cancer Using a Drill-Down LC-MS/MS Approach with iTRAQ. Sébastien N. Voisin, et al. PLoS One. 2011;6(1):e16352. PMC3031560, F5

The potential novel molecular targets identified in this study were subjected to pathway analyses using Ingenuity Pathways Analysis (IPA) software, Version 7.5. The figure shows direct (bold lines) and indirect (dotted lines) regulations (→)/interactions (--) among the biomarkers identified in this study and other significantly associated proteins. These networks reveal involvement of key proteins including TNFα, NFκB, c-myc, Her2/Neu, β-catenin, Jnk and Erk1/2 proteins that regulate inflammation, survival and proliferation.

Candidate Homo sapiens genes, from OCR of the figure and alias matching: HNRNPK, SFRP4, FGA, APOH, FGB, AHSG, DBI, APOA2
Candidate Mus musculus genes, from OCR of the figure and alias matching: Hnrnpk, Sfrp4, Fga, Apoh, Fgb, Ahsg, Dbi, Apoa2
